N-glycan metabolism in Schizosaccharomyces pombe (strain 972 / ATCC 24843) (Fission yeast)

Class: Glycan metabolism

Member: Glucosidase 2 subunit alpha, gene gls2, UniProt Q9US55, EC 3.2.1.207
  N(4)-(alpha-D-Glc-(1->3)-alpha-D-Man-(1->2)-alpha-D-Man-(1->2)-alpha-D-Man-(1->3)-[alpha-D-Man-(1->2)-alpha-D-Man-(1->3)-[alpha-D-Man-(1->2)-alpha-D-Man-(1->6)]-alpha-D-Man-(1->6)]-beta-D-Man-(1->4)-beta-D-GlcNAc-(1->4)-beta-D-GlcNAc)-L-asparaginyl-[protein] + H2O = N(4)-(alpha-D-Man-(1->2)-alpha-D-Man-(1->2)-alpha-D-Man-(1->3)-[alpha-D-Man-(1->2)-alpha-D-Man-(1->3)-[alpha-D-Man-(1->2)-alpha-D-Man-(1->6)]-alpha-D-Man-(1->6)]-beta-D-Man-(1->4)-beta-D-GlcNAc-(1->4)-beta-D-GlcNAc)-L-asparaginyl-[protein] (N-glucan mannose isomer 9A1,2,3B1,2,3) + beta-D-glucose [RHEA:56000] PMID:9774332, PMID:9813085
  N(4)-(alpha-D-Glc-(1->3)-alpha-D-Glc-(1->3)-alpha-D-Man-(1->2)-alpha-D-Man-(1->2)-alpha-D-Man-(1->3)-[alpha-D-Man-(1->2)-alpha-D-Man-(1->3)-[alpha-D-Man-(1->2)-alpha-D-Man-(1->6)]-alpha-D-Man-(1->6)]-beta-D-Man-(1->4)-beta-D-GlcNAc-(1->4)-beta-D-GlcNAc)-L-asparaginyl-[protein] + H2O = N(4)-(alpha-D-Glc-(1->3)-alpha-D-Man-(1->2)-alpha-D-Man-(1->2)-alpha-D-Man-(1->3)-[alpha-D-Man-(1->2)-alpha-D-Man-(1->3)-[alpha-D-Man-(1->2)-alpha-D-Man-(1->6)]-alpha-D-Man-(1->6)]-beta-D-Man-(1->4)-beta-D-GlcNAc-(1->4)-beta-D-GlcNAc)-L-asparaginyl-[protein] + beta-D-glucose [RHEA:55996] PMID:9774332, PMID:9813085
  Location: Endoplasmic reticulum
